Reaction catalysed:
- cyanidin + UDP-alpha-D-galactose = cyanidin 3-O-beta-D-galactoside + UDP + H(+)
Rhea reactions: cyanidin + UDP-alpha-D-galactose = cyanidin 3-O-beta-D-galactoside + UDP + H(+) (RHEA:35631)
Pathways recorded on its proteins:
- Pigment biosynthesis; anthocyanin biosynthesis (3)

Swiss-Prot proteins (3 in 2 organisms):
- Actinidia chinensis var. chinensis (Chinese soft-hair kiwi): F3GT1 (A0A2R6Q8R5)
- Rhododendron delavayi (Rhododendron) (Rhododendron arboreum subsp. delavayi): 3GT1 (P0DO58), 3GT6 (P0DO59)

This is EC 2.4.1.294, cyanidin 3-O-galactosyltransferase.
Class: Transferases (EC 2.-.-.-) > Glycosyltransferases (EC 2.4.-.-) > Hexosyltransferases (EC 2.4.1.-)
Comments:
- Isolated from the plant Daucus carota (Afghan cultivar carrot).
